ARO4 (SGD:S000000453)
GO-CAM causal activity model. Organism: Saccharomyces cerevisiae S288C.

Annotated activities:
- ARO4 has 3-deoxy-7-phosphoheptulonate synthase activity [direct assay: PMID 2880280]
- ARO4 acts in chorismate biosynthetic process [author statement supported by traceable reference: PMID 1943992]
Other statements:
- ARO4 (located in cytoplasm) [high throughput direct assay: PMID 14562095]
- ARO4 (located in nucleus) [high throughput direct assay: PMID 14562095]